SynGO synapse annotation of Rpsa
Organism: Mus musculus
Type: Gene Ontology causal activity model
Rationale: 14/5/2018 Pim rule: NAS_CPLX_1 rationale: Polyribosomes are present in dendritic spines (PMID:12165474, electron microscopy). RSSA is a generally accepted constituent of the ribosome. No functions of RSSA are known independent from the ribosomal complex. Inference to term 'ribosome (GO:0005840)' part_of 'postsynapse (GO:0098794)' is trivial. C_ref CC: PMID:12165474 (dendritic spine head) P_inf CC: SynGO ID #602 P_inf CC additional: - Collins et al.(2006), PMID:16635246, consensus, prep:psd - Distler et al.(2014), PMID:25211037, Table S1, prep:synapse Complex membership: RSSA protein is a fixed member of the 40S ribosomal subunit complex. - Shown in crystal structure (PMID:28138070, see Fig.1, name: us2) - GO annotations to 'structural constituent of ribosome' (ISO and IEA). Experimental description: Briefly adult mouse brains (2-16 months, 20 animals, 10 g wet weight) were homogenized ... p. 915
Gene products: Rpsa

Annotated activities:
1. activity of Rpsa [PMID 16452087]
   occurs in: ribosome (part of postsynapse) [PMID 16452087]